Imipramine
Mus musculus, Comparative Toxicogenomics Database, MeSH D007099

Imipramine results in increased expression of mRNA:
- Bdnf (PMID 15157811)
- Hdac5 (PMID 17988634)

Imipramine results in increased phosphorylation of protein:
- Creb1, Ntrk2 (PMID 22396798)

Imipramine results in increased activity of protein:
- Ache (PMID 29614332)

Imipramine affects the activity of protein:
- Cat (PMID 19798453)

Interactions in context:
- Imipramine inhibits the reaction [NTRK2 protein binds to AP2M1 protein] (PMID 31631060)
- Imipramine affects the reaction [caryophyllene inhibits the reaction [lipopolysaccharide, E coli O55-B5 results in decreased expression of ARG1 protein]] (PMID 30620895)
- Imipramine inhibits the reaction [lead acetate results in increased activity of CASP8 protein] (PMID 22033380)
- Imipramine results in increased expression of and results in increased phosphorylation of GRIA1 protein (PMID 26443809)
- Imipramine affects the reaction [caryophyllene promotes the reaction [lipopolysaccharide, E coli O55-B5 results in increased secretion of IL10 protein]] (PMID 30620895)
- Imipramine affects the reaction [caryophyllene inhibits the reaction [lipopolysaccharide, E coli O55-B5 results in increased secretion of IL1B protein]] (PMID 30620895)
- Imipramine inhibits the reaction [lipopolysaccharide, E coli O55-B5 results in increased secretion of IL1B protein] (PMID 30620895)
- Imipramine promotes the reaction [NTRK2 protein binds to PLCG1 protein modified form] (PMID 22396798)
- Imipramine results in increased phosphorylation of and results in increased activity of NTRK2 protein (PMID 21666748)
- Imipramine affects the reaction [caryophyllene inhibits the reaction [lipopolysaccharide, E coli O55-B5 results in increased secretion of TNF protein]] (PMID 30620895)
- Imipramine inhibits the reaction [lipopolysaccharide, E coli O55-B5 results in increased secretion of TNF protein] (PMID 30620895)
- Imipramine inhibits the reaction [TNF protein results in increased abundance of N-palmitoylsphingosine] (PMID 15946935)

Effects on cell and tissue processes:
- Imipramine inhibits the reaction [TNF protein results in increased apoptotic process], in Hepatocytes, Cells, Cultured (PMID 15946935)
- Imipramine promotes the reaction [caryophyllene inhibits the reaction [lipopolysaccharide, E coli O55-B5 results in decreased cellular metabolic process]], in Brain, Microglia, Cells, Cultured (PMID 30620895)
- Imipramine inhibits the reaction [INS protein results in increased establishment of protein localization to plasma membrane], in 3T3-L1 Cells (PMID 30591588)
- Imipramine inhibits the reaction [[INS protein results in increased establishment of protein localization to plasma membrane] which affects the localization of SLC2A4 protein], in 3T3-L1 Cells (PMID 30591588)
- Imipramine affects the reaction [caryophyllene inhibits the reaction [[lipopolysaccharide, E coli O55-B5 affects glutathione metabolic process] which results in decreased abundance of Glutathione]], in Brain, Microglia, Cells, Cultured, Intracellular Space (PMID 30620895)
- Imipramine affects the reaction [caryophyllene inhibits the reaction [[lipopolysaccharide, E coli O55-B5 affects nitric oxide transport] which results in increased secretion of Nitric Oxide]], in Brain, Microglia, Cells, Cultured (PMID 30620895)
- Imipramine inhibits the reaction [[lipopolysaccharide, E coli O55-B5 affects nitric oxide transport] which results in increased secretion of Nitric Oxide], in Brain, Microglia, Cells, Cultured (PMID 30620895)
- Imipramine inhibits the reaction [lead acetate results in increased positive regulation of Fas signaling pathway], in Erythrocytes (PMID 22033380)
- Imipramine affects the reaction [caryophyllene inhibits the reaction [[lipopolysaccharide, E coli O55-B5 affects prostaglandin secretion] which results in increased secretion of Dinoprostone]], in Brain, Microglia, Cells, Cultured (PMID 30620895)
- Imipramine inhibits the reaction [[lipopolysaccharide, E coli O55-B5 affects prostaglandin secretion] which results in increased secretion of Dinoprostone], in Brain, Microglia, Cells, Cultured (PMID 30620895)
- Imipramine affects the reaction [caryophyllene inhibits the reaction [[lipopolysaccharide, E coli O55-B5 affects reactive oxygen species metabolic process] which results in increased abundance of Reactive Oxygen Species]], in Brain, Microglia, Cells, Cultured, Intracellular Space (PMID 30620895)
- Imipramine inhibits the reaction [[lipopolysaccharide, E coli O55-B5 affects reactive oxygen species metabolic process] which results in increased abundance of Reactive Oxygen Species], in Brain, Microglia, Cells, Cultured, Intracellular Space (PMID 30620895)
- Imipramine promotes the reaction [Glutathione affects swimming behavior] (PMID 32707044)
- Imipramine affects the reaction [caryophyllene inhibits the reaction [[lipopolysaccharide, E coli O55-B5 affects urea transport] which results in decreased secretion of Urea]], in Brain, Microglia, Cells, Cultured (PMID 30620895)
- Imipramine inhibits the reaction [[lipopolysaccharide, E coli O55-B5 affects urea transport] which results in decreased secretion of Urea], in Brain, Microglia, Cells, Cultured (PMID 30620895)
